Caydasi2012 - Regulation of Tem1 by the GAP complex in Spindle Position Checkpoint - Ubiquitous inactive model (BioModels BIOMD0000000702)

Organism: Saccharomyces cerevisiae
Publication: PMID 22580890, doi:doi:10.1038/msb.2012.15
Annotated as: GO:0051726, GO:0031578, GO:0007052

Regulation of Tem1 by the GAP complex in Spindle Position Checkpoint - Ubiquitous inactive
This model is described in the article:
A dynamical model of the spindle position checkpoint.
Caydasi AK, Lohel M, Grünert G, Dittrich P, Pereira G, Ibrahim B.
Mol. Syst. Biol. 2012; 8: 582
Abstract:
The orientation of the mitotic spindle with respect to the polarity axis is crucial for the accuracy of asymmetric cell division. In budding yeast, a surveillance mechanism called the spindle position checkpoint (SPOC) prevents exit from mitosis when the mitotic spindle fails to align along the mother-to-daughter polarity axis. SPOC arrest relies upon inhibition of the GTPase Tem1 by the GTPase-activating protein (GAP) complex Bfa1-Bub2. Importantly, reactions signaling mitotic exit take place at yeast centrosomes (named spindle pole bodies, SPBs) and the GAP complex also promotes SPB localization of Tem1. Yet, whether the regulation of Tem1 by Bfa1-Bub2 takes place only at the SPBs remains elusive. Here, we present a quantitative analysis of Bfa1-Bub2 and Tem1 localization at the SPBs. Based on the measured SPB-bound protein levels, we introduce a dynamical model of the SPOC that describes the regulation of Bfa1 and Tem1. Our model suggests that Bfa1 interacts with Tem1 in the cytoplasm as well as at the SPBs to provide efficient Tem1 inhibition.

Compartments: Cytosol (size 1e-13) NCIT:C61554; SPB (size 3e-18) NCIT:C13365

Species
- B: symbol SPB_B; in SPB; initial 8.33e-05
- T: symbol SPB_T; in SPB; initial 0.000166
- Bfa1: in Cytosol; initial 2.03e-08; UniProt P47113 BFA1
- Bfa1P4: in Cytosol; initial 0; UniProt P47113 BFA1
- Bfa1P5: in Cytosol; initial 0; UniProt P47113 BFA1
- Tem1GTP: in Cytosol; initial 4.91e-08; CHEBI:15996; UniProt P38987 TEM1
- Tem1GDP: in Cytosol; initial 7.99e-09; UniProt P38987 TEM1; CHEBI:17552
- B-Bfa1: symbol B_Bfa1; in SPB; initial 8.33e-05; UniProt P47113 BFA1
- B-Bfa1P4: symbol B_Bfa1P4; in SPB; initial 0; UniProt P47113 BFA1
- B-Bfa1P5: symbol B_Bfa1P5; in SPB; initial 0; UniProt P47113 BFA1
- T-Tem1GTP: symbol T_Tem1GTP; in SPB; initial 0; UniProt P38987 TEM1; CHEBI:15996
- T-Tem1GDP: symbol T_Tem1GDP; in SPB; initial 0; UniProt P38987 TEM1; CHEBI:17552
- B-Bfa1-Tem1GTP: symbol B_Bfa1_Tem1GTP; in SPB; initial 0; UniProt P47113 BFA1; CHEBI:15996; UniProt P38987 TEM1
- B-Bfa1P4-Tem1GTP: symbol B_Bfa1P4_Tem1GTP; in SPB; initial 0; UniProt P38987 TEM1; UniProt P47113 BFA1; CHEBI:15996
- B-Bfa1P5-Tem1GTP: symbol B_Bfa1P5_Tem1GTP; in SPB; initial 5e-06; CHEBI:15996; UniProt P38987 TEM1; UniProt P47113 BFA1
- B-Bfa1-Tem1GDP: symbol B_Bfa1_Tem1GDP; in SPB; initial 0; UniProt P47113 BFA1; CHEBI:17552; UniProt P38987 TEM1
- B-Bfa1P4-Tem1GDP: symbol B_Bfa1P4_Tem1GDP; in SPB; initial 0; CHEBI:17552; UniProt P38987 TEM1; UniProt P47113 BFA1
- B-Bfa1P5-Tem1GDP: symbol B_Bfa1P5_Tem1GDP; in SPB; initial 0; CHEBI:17552; UniProt P47113 BFA1; UniProt P38987 TEM1
- Bfa1-Tem1GTP: symbol Bfa1_Tem1GTP; in Cytosol; initial 0; UniProt P47113 BFA1; CHEBI:15996; UniProt P38987 TEM1
- Bfa1P4-Tem1GTP: symbol Bfa1P4_Tem1GTP; in Cytosol; initial 0; UniProt P38987 TEM1; CHEBI:15996; UniProt P47113 BFA1
- Bfa1P5-Tem1GTP: symbol Bfa1P5_Tem1GTP; in Cytosol; initial 0; UniProt P38987 TEM1; CHEBI:15996; UniProt P47113 BFA1
- Bfa1-Tem1GDP: symbol Bfa1_Tem1GDP; in Cytosol; initial 0; UniProt P38987 TEM1; CHEBI:17552; UniProt P47113 BFA1
- Bfa1P4-Tem1GDP: symbol Bfa1P4_Tem1GDP; in Cytosol; initial 0; CHEBI:17552; UniProt P38987 TEM1; UniProt P47113 BFA1
- Bfa1P5-Tem1GDP: symbol Bfa1P5_Tem1GDP; in Cytosol; initial 0; UniProt P47113 BFA1; UniProt P38987 TEM1; CHEBI:17552
- Active Bfa1 at the SPB: symbol Active_Bfa1_at_the_SPB; in SPB; initial 0; fixed; UniProt P47113 BFA1
- Active Bfa1 at the Cytosol: symbol Active_Bfa1_at_the_Cytosol; in Cytosol; initial 0; fixed; UniProt P47113 BFA1
- Active Tem1 at the SPB: symbol Active_Tem1_at_the_SPB; in SPB; initial 9.03321; fixed; UniProt P38987 TEM1
- Active Tem1 in the Cytosol: symbol Active_Tem1_in_the_Cytosol; in Cytosol; initial 2956.87; fixed; UniProt P38987 TEM1
- Inactive Bfa1 at the SPB: symbol Inactive_Bfa1_at_the_SPB; in SPB; initial 159.527; fixed; UniProt P47113 BFA1
- Inactive Bfa1 in the cytosol: symbol Inactive_Bfa1_in_the_cytosol; in Cytosol; initial 1222.49; fixed; UniProt P47113 BFA1
- Inactive Tem1 at the SPB: symbol Inactive_Tem1_at_the_SPB; in SPB; initial 0; fixed; UniProt P38987 TEM1
- Inactive Tem1 in the cytosol: symbol Inactive_Tem1_in_the_cytosol; in Cytosol; initial 481.169; fixed; UniProt P38987 TEM1
- Total Bfa1 at the SPB: symbol Total_Bfa1_at_the_SPB; in SPB; initial 159.527; fixed; UniProt P47113 BFA1
- Total Bfa1 in the Cytosol: symbol Total_Bfa1_in_the_Cytosol; in Cytosol; initial 1222.49; fixed; UniProt P47113 BFA1
- Total Tem1 at the SPB: symbol Total_Tem1_at_the_SPB; in SPB; initial 9.03321; fixed; UniProt P38987 TEM1
- Total Tem1 in the Cytosol: symbol Total_Tem1_in_the_Cytosol; in Cytosol; initial 3438.04; fixed; UniProt P38987 TEM1

Reactions
1. R1: Rev. SPB-association of Bfa1: B + Bfa1 <=> B-Bfa1
   rate = Function_for_R1__Rev__SPB_association_of_Bfa1(B_Bfa1, Bfa1, SPB_B, c3, koffB, konB)
   GO:0005488
2. R2: Rev. SPB-association of Kin4-phosphorylated Bfa1: Bfa1P4 + B <=> B-Bfa1P4
   rate = Function_for_R2__Rev__SPB_association_of_Kin4_phosphorylated_Bfa1(B_Bfa1P4, Bfa1P4, SPB_B, c3, koffB4, konB4)
   GO:0005488
3. R3: Rev. SPB-association of Cdc5-phosphorylated Bfa1: Bfa1P5 + B <=> B-Bfa1P5
   rate = Function_for_R3__Rev__SPB_association_of_Cdc5_phosphorylated_Bfa1(B_Bfa1P5, Bfa1P5, SPB_B, c3, koffB, konB)
   GO:0005488
4. R4: Rev. SPB-association of Bfa1-Tem1GTP complex: Bfa1-Tem1GTP + B <=> B-Bfa1-Tem1GTP
   rate = Function_for_R4__Rev__SPB_association_of_Bfa1_Tem1GTP_complex(B_Bfa1_Tem1GTP, Bfa1_Tem1GTP, SPB_B, c3, koffB, konB)
   GO:0005488
5. R5: Rev. SPB-association of Kin4-phosphorylated Bfa1-Tem1GTP complex: Bfa1P4-Tem1GTP + B <=> B-Bfa1P4-Tem1GTP
   rate = Function_for_R5__Rev__SPB_association_of_Kin4_phosphorylated_Bfa1_Tem1GTP_complex(B_Bfa1P4_Tem1GTP, Bfa1P4_Tem1GTP, SPB_B, c3, koffB4, konB4)
   GO:0005488
6. R6: Rev. SPB-association of Cdc5-phosphorylated Bfa1-Tem1GTP complex: Bfa1P5-Tem1GTP + B <=> B-Bfa1P5-Tem1GTP
   rate = Function_for_R6__Rev__SPB_association_of_Cdc5_phosphorylated_Bfa1_Tem1GTP_complex(B_Bfa1P5_Tem1GTP, Bfa1P5_Tem1GTP, SPB_B, c3, koffB, konB)
   GO:0005488
7. R7: Rev. SPB-association of Bfa1-Tem1GDP complex: Bfa1-Tem1GDP + B <=> B-Bfa1-Tem1GDP
   rate = Function_for_R7__Rev__SPB_association_of_Bfa1_Tem1GDP_complex(B_Bfa1_Tem1GDP, Bfa1_Tem1GDP, SPB_B, c3, koffB, konB)
   GO:0005488
8. R8: Rev.  SPB-association of Kin4 phosphorylated Bfa1-Tem1GDP complex: Bfa1P4-Tem1GDP + B <=> B-Bfa1P4-Tem1GDP
   rate = Function_for_R8__Rev___SPB_association_of_Kin4_phosphorylated_Bfa1_Tem1GDP_complex(B_Bfa1P4_Tem1GDP, Bfa1P4_Tem1GDP, SPB_B, c3, koffB4, konB4)
   GO:0005488
9. R9: Rev. SPB-association of Cdc5-phosphorylated Bfa1-Tem1GDP complex: Bfa1P5-Tem1GDP + B <=> B-Bfa1P5-Tem1GDP
   rate = Function_for_R9__Rev__SPB_association_of_Cdc5_phosphorylated_Bfa1_Tem1GDP_complex(B_Bfa1P5_Tem1GDP, Bfa1P5_Tem1GDP, SPB_B, c3, koffB, konB)
   GO:0005488
10. R10: Rev. association of Tem1GTP with SPB-bound Bfa1: Tem1GTP + B-Bfa1 <=> B-Bfa1-Tem1GTP
   rate = Function_for_R10__Rev__association_of_Tem1GTP_with_SPB_bound_Bfa1(B_Bfa1, B_Bfa1_Tem1GTP, Tem1GTP, c3, koffBT, konBT)
   GO:0005515
11. R11: Rev. association of Tem1GTP with SPB-bound Kin4-phosphorylated Bfa1: Tem1GTP + B-Bfa1P4 <=> B-Bfa1P4-Tem1GTP
   rate = Function_for_R11__Rev__association_of_Tem1GTP_with_SPB_bound_Kin4_phosphorylated_Bfa1(B_Bfa1P4, B_Bfa1P4_Tem1GTP, Tem1GTP, c3, koffBT, konB4T)
   GO:0005515
12. R12: Rev. association of Tem1GTP with SPB-bound Cdc5-phosphorylated Bfa1: Tem1GTP + B-Bfa1P5 <=> B-Bfa1P5-Tem1GTP
   rate = Function_for_R12__Rev__association_of_Tem1GTP_with_SPB_bound_Cdc5_phosphorylated_Bfa1(B_Bfa1P5, B_Bfa1P5_Tem1GTP, Tem1GTP, c3, koffBT, konB5T)
   GO:0005515
13. R13: Rev. association of Tem1GDP with SPB-bound Bfa1: Tem1GDP + B-Bfa1 <=> B-Bfa1-Tem1GDP
   rate = Function_for_R13__Rev__association_of_Tem1GDP_with_SPB_bound_Bfa1(B_Bfa1, B_Bfa1_Tem1GDP, Tem1GDP, c3, koffBT, konBT)
   GO:0005515
14. R14: Rev. association of Tem1GDP with SPB-bound Kin4-phosphorylated Bfa1: Tem1GDP + B-Bfa1P4 <=> B-Bfa1P4-Tem1GDP
   rate = Function_for_R14__Rev__association_of_Tem1GDP_with_SPB_bound_Kin4_phosphorylated_Bfa1(B_Bfa1P4, B_Bfa1P4_Tem1GDP, Tem1GDP, c3, koffBT, konB4T)
   GO:0005515
15. R15: Rev. association of Tem1GDP with SPB-bound Cdc5-phosphorylated Bfa1: Tem1GDP + B-Bfa1P5 <=> B-Bfa1P5-Tem1GDP
   rate = Function_for_R15__Rev__association_of_Tem1GDP_with_SPB_bound_Cdc5_phosphorylated_Bfa1(B_Bfa1P5, B_Bfa1P5_Tem1GDP, Tem1GDP, c3, koffBT, konB5T)
   GO:0005515
16. R16: Rev. association of Tem1GTP with Bfa1: Bfa1 + Tem1GTP <=> Bfa1-Tem1GTP
   rate = c2 * Function_for_R16__Rev__association_of_Tem1GTP_with_Bfa1(Bfa1, Bfa1_Tem1GTP, Tem1GTP, alpha, koffBT, konBT)
   GO:0005515
17. R17: Rev. association of Tem1GTP with Kin4-phosphorylated Bfa1: Bfa1P4 + Tem1GTP <=> Bfa1P4-Tem1GTP
   rate = c2 * Function_for_R17__Rev__association_of_Tem1GTP_with_Kin4_phosphorylated_Bfa1(Bfa1P4, Bfa1P4_Tem1GTP, Tem1GTP, alpha, koffBT, konB4T)
   GO:0005515
18. R18: Rev. association of Tem1GTP with Cdc5-phosphorylated Bfa1: Bfa1P5 + Tem1GTP <=> Bfa1P5-Tem1GTP
   rate = c2 * Function_for_R18__Rev__association_of_Tem1GTP_with_Cdc5_phosphorylated_Bfa1(Bfa1P5, Bfa1P5_Tem1GTP, Tem1GTP, alpha, koffBT, konB5T)
   GO:0005515
19. R19: Rev. association of Tem1GDP with Bfa1: Bfa1 + Tem1GDP <=> Bfa1-Tem1GDP
   rate = c2 * Function_for_R19__Rev__association_of_Tem1GDP_with_Bfa1(Bfa1, Bfa1_Tem1GDP, Tem1GDP, alpha, koffBT, konBT)
   GO:0005515
20. R20: Rev. association of Tem1GDP with Kin4-phosphorylated Bfa1: Bfa1P4 + Tem1GDP <=> Bfa1P4-Tem1GDP
   rate = c2 * Function_for_R20__Rev__association_of_Tem1GDP_with_Kin4_phosphorylated_Bfa1(Bfa1P4, Bfa1P4_Tem1GDP, Tem1GDP, alpha, koffBT, konB4T)
   GO:0005515
21. R21: Rev. association of Tem1GDP with Cdc5-phosphorylated Bfa1: Bfa1P5 + Tem1GDP <=> Bfa1P5-Tem1GDP
   rate = c2 * Function_for_R21__Rev__association_of_Tem1GDP_with_Cdc5_phosphorylated_Bfa1(Bfa1P5, Bfa1P5_Tem1GDP, Tem1GDP, alpha, koffBT, konB5T)
   GO:0005515
22. R22: Rev. SPB-association of Tem1GTP: Tem1GTP + T <=> T-Tem1GTP
   rate = Function_for_R22__Rev__SPB_association_of_Tem1GTP(SPB_T, T_Tem1GTP, Tem1GTP, c3, koffT, konT)
   GO:0005488
23. R23: Rev. SPB-association of Tem1GDP: Tem1GDP + T <=> T-Tem1GDP
   rate = Function_for_R23__Rev__SPB_association_of_Tem1GDP(SPB_T, T_Tem1GDP, Tem1GDP, c3, koffT, konT)
   GO:0005488
24. R24: Phosphorylation of SPB-bound Bfa1 by Kin4: B-Bfa1 => B-Bfa1P4
   rate = c3 * Function_for_R24__Phosphorylation_of_SPB_bound_Bfa1_by_Kin4(B_Bfa1, kfKin4, u)
   GO:0006468
25. R25: Phosphorylation of SPB-bound Bfa1:Tem1GTP by Kin4: B-Bfa1-Tem1GTP => B-Bfa1P4-Tem1GTP
   rate = c3 * Function_for_R25__Phosphorylation_of_SPB_bound_Bfa1_Tem1GTP_by_Kin4(B_Bfa1_Tem1GTP, kfKin4, u)
   GO:0006468
26. R26: Phosphorylation of SPB-bound Bfa1:Tem1GDP by Kin4: B-Bfa1-Tem1GDP => B-Bfa1P4-Tem1GDP
   rate = c3 * Function_for_R26__Phosphorylation_of_SPB_bound_Bfa1_Tem1GDP_by_Kin4(B_Bfa1_Tem1GDP, kfKin4, u)
   GO:0006468
27. R27: Phosphorylation of SPB-bound Bfa1 by Cdc5: B-Bfa1 => B-Bfa1P5
   rate = c3 * kfCdc5 * B_Bfa1
   GO:0006468
28. R28: Phosphorylation of SPB-bound Bfa1:Tem1GTP by Cdc5: B-Bfa1-Tem1GTP => B-Bfa1P5-Tem1GTP
   rate = c3 * kfCdc5 * B_Bfa1_Tem1GTP
   GO:0006468
29. R29: Phosphorylation of SPB-bound Bfa1:Tem1GDP by Cdc5: B-Bfa1-Tem1GDP => B-Bfa1P5-Tem1GDP
   rate = c3 * kfCdc5 * B_Bfa1_Tem1GDP
   GO:0006468
30. R47: GAP-accelerated GTP-hydrolysis: B-Bfa1P4-Tem1GTP => B-Bfa1P4-Tem1GDP
   rate = c3 * khydB4T * B_Bfa1P4_Tem1GTP
   NCIT:C16702
31. R46: GAP-accelerated GTP-hydrolysis: B-Bfa1-Tem1GTP => B-Bfa1-Tem1GDP
   rate = c3 * khydBT * B_Bfa1_Tem1GTP
   NCIT:C16702
32. R48: GTP-hydrolysis with intrinisc GTPase activity: B-Bfa1P5-Tem1GTP => B-Bfa1P5-Tem1GDP
   rate = c3 * khyd * B_Bfa1P5_Tem1GTP
   NCIT:C16702
33. R30: Phosphorylation of Bfa1 by cytosolic Kin4: Bfa1 => Bfa1P4
   rate = c2 * Function_for_R30__Phosphorylation_of_Bfa1_by_cytosolic_Kin4(Bfa1, kfKin4Cyto, u)
   GO:0006468
34. R33: Dephosphorylation of Bfa1 by a yet unidentified phosphatase counteracting Kin4: Bfa1P4 => Bfa1
   rate = c2 * krKin4 * Bfa1P4
   GO:0006470
35. R36: Dephosphorylation of Cdc5-phosphorylated Bfa1 presumably by PP2A: Bfa1P5 => Bfa1
   rate = c2 * Function_for_R36__Dephosphorylation_of_Cdc5_phosphorylated_Bfa1_presumably_by_PP2A(Bfa1P5, krCdc5, u)
   GO:0006470
36. R40: GDP- for GTP nucleotide exchange: Tem1GDP => Tem1GTP
   rate = c2 * knex * Tem1GDP
   GO:0005488
37. R39: GTP-hydrolysis with intrinisc GTPase activity: Tem1GTP => Tem1GDP
   rate = c2 * khyd * Tem1GTP
   NCIT:C16702
38. R42: GDP- for GTP nucleotide exchange: T-Tem1GDP => T-Tem1GTP
   rate = c3 * knex * T_Tem1GDP
   GO:0005488
39. R41: GTP-hydrolysis with intrinisc GTPase activity: T-Tem1GTP => T-Tem1GDP
   rate = c3 * khyd * T_Tem1GTP
   NCIT:C16702
40. R44: GAP-accelerated GTP-hydrolysis: Bfa1P4-Tem1GTP => Bfa1P4-Tem1GDP
   rate = c2 * khydB4T * Bfa1P4_Tem1GTP
   NCIT:C16702
41. R43: GAP-accelerated GTP-hydrolysis: Bfa1-Tem1GTP => Bfa1-Tem1GDP
   rate = c2 * khydBT * Bfa1_Tem1GTP
   NCIT:C16702
42. R45: GTP-hydrolysis with intrinisc GTPase activity: Bfa1P5-Tem1GTP => Bfa1P5-Tem1GDP
   rate = c2 * khyd * Bfa1P5_Tem1GTP
   NCIT:C16702
43. R34: Dephosphorylation of Bfa1 by a yet unidentified phosphatase counteracting Kin4: Bfa1P4-Tem1GTP => Bfa1-Tem1GTP
   rate = c2 * krKin4 * Bfa1P4_Tem1GTP
   GO:0006470
44. R37: Dephosphorylation of Cdc5-phosphorylated Bfa1 presumably by PP2A: Bfa1P5-Tem1GTP => Bfa1-Tem1GTP
   rate = c2 * Function_for_R37__Dephosphorylation_of_Cdc5_phosphorylated_Bfa1_presumably_by_PP2A(Bfa1P5_Tem1GTP, krCdc5, u)
   GO:0006470
45. R31: Phosphorylation of Bfa1:Tem1GTP by cytosolic Kin4: Bfa1-Tem1GTP => Bfa1P4-Tem1GTP
   rate = c2 * Function_for_R31__Phosphorylation_of_Bfa1_Tem1GTP_by_cytosolic_Kin4(Bfa1_Tem1GTP, kfKin4Cyto, u)
   GO:0006468
46. R35: Dephosphorylation of Bfa1 by a yet unidentified phosphatase counteracting Kin4: Bfa1P4-Tem1GDP => Bfa1-Tem1GDP
   rate = c2 * krKin4 * Bfa1P4_Tem1GDP
   GO:0006470
47. R38: Dephosphorylation of Cdc5-phosphorylated Bfa1 presumably by PP2A: Bfa1P5-Tem1GDP => Bfa1-Tem1GDP
   rate = c2 * Function_for_R38__Dephosphorylation_of_Cdc5_phosphorylated_Bfa1_presumably_by_PP2A(Bfa1P5_Tem1GDP, krCdc5, u)
   GO:0006470
48. R32: Phosphorylation of Bfa1:Tem1GDP by cytosolic Kin4: Bfa1-Tem1GDP => Bfa1P4-Tem1GDP
   rate = c2 * Function_for_R32__Phosphorylation_of_Bfa1_Tem1GDP_by_cytosolic_Kin4(Bfa1_Tem1GDP, kfKin4Cyto, u)
   GO:0006468

Rules and equations
- Active_Bfa1_at_the_SPB = (q * (B_Bfa1 + B_Bfa1_Tem1GTP + B_Bfa1_Tem1GDP) + B_Bfa1P4 + B_Bfa1P4_Tem1GTP + B_Bfa1P4_Tem1GDP) * c3 * avogadro
- Active_Bfa1_at_the_Cytosol = (q * (Bfa1 + Bfa1_Tem1GTP + Bfa1_Tem1GDP) + Bfa1P4 + Bfa1P4_Tem1GTP + Bfa1P4_Tem1GDP) * c2 * avogadro
- Active_Tem1_at_the_SPB = (T_Tem1GTP + B_Bfa1_Tem1GTP + B_Bfa1P4_Tem1GTP + B_Bfa1P5_Tem1GTP) * c3 * avogadro
- Active_Tem1_in_the_Cytosol = (Tem1GTP + Bfa1_Tem1GTP + Bfa1P4_Tem1GTP + Bfa1P5_Tem1GTP) * c2 * avogadro
- Inactive_Bfa1_at_the_SPB = ((1 - q) * (B_Bfa1 + B_Bfa1_Tem1GTP + B_Bfa1_Tem1GDP) + B_Bfa1P5 + B_Bfa1P5_Tem1GTP + B_Bfa1P5_Tem1GDP) * c3 * avogadro
- Inactive_Bfa1_in_the_cytosol = ((1 - q) * (Bfa1 + Bfa1_Tem1GDP + Bfa1_Tem1GTP) + Bfa1P5 + Bfa1P5_Tem1GTP + Bfa1P5_Tem1GDP) * c2 * avogadro
- Inactive_Tem1_at_the_SPB = (T_Tem1GDP + B_Bfa1_Tem1GDP + B_Bfa1P4_Tem1GDP + B_Bfa1P5_Tem1GDP) * c3 * avogadro
- Inactive_Tem1_in_the_cytosol = (Tem1GDP + Bfa1_Tem1GDP + Bfa1P4_Tem1GDP + Bfa1P5_Tem1GDP) * c2 * avogadro
- Total_Bfa1_at_the_SPB = Active_Bfa1_at_the_SPB + Inactive_Bfa1_at_the_SPB
- Total_Bfa1_in_the_Cytosol = Active_Bfa1_at_the_Cytosol + Inactive_Bfa1_in_the_cytosol
- Total_Tem1_at_the_SPB = Active_Tem1_at_the_SPB + Inactive_Tem1_at_the_SPB
- Total_Tem1_in_the_Cytosol = Active_Tem1_in_the_Cytosol + Inactive_Tem1_in_the_cytosol

Functions
- Function_for_R11__Rev__association_of_Tem1GTP_with_SPB_bound_Kin4_phosphorylated_Bfa1(B_Bfa1P4, B_Bfa1P4_Tem1GTP, Tem1GTP, c3, koffBT, konB4T) = c3 * (konB4T * B_Bfa1P4 * Tem1GTP - koffBT * B_Bfa1P4_Tem1GTP)
- Function_for_R12__Rev__association_of_Tem1GTP_with_SPB_bound_Cdc5_phosphorylated_Bfa1(B_Bfa1P5, B_Bfa1P5_Tem1GTP, Tem1GTP, c3, koffBT, konB5T) = c3 * (konB5T * B_Bfa1P5 * Tem1GTP - koffBT * B_Bfa1P5_Tem1GTP)
- Function_for_R17__Rev__association_of_Tem1GTP_with_Kin4_phosphorylated_Bfa1(Bfa1P4, Bfa1P4_Tem1GTP, Tem1GTP, alpha, koffBT, konB4T) = alpha * konB4T * Bfa1P4 * Tem1GTP - koffBT * Bfa1P4_Tem1GTP
- Function_for_R19__Rev__association_of_Tem1GDP_with_Bfa1(Bfa1, Bfa1_Tem1GDP, Tem1GDP, alpha, koffBT, konBT) = alpha * konBT * Bfa1 * Tem1GDP - koffBT * Bfa1_Tem1GDP
- Function_for_R2__Rev__SPB_association_of_Kin4_phosphorylated_Bfa1(B_Bfa1P4, Bfa1P4, SPB_B, c3, koffB4, konB4) = c3 * (konB4 * SPB_B * Bfa1P4 - koffB4 * B_Bfa1P4)
- Function_for_R6__Rev__SPB_association_of_Cdc5_phosphorylated_Bfa1_Tem1GTP_complex(B_Bfa1P5_Tem1GTP, Bfa1P5_Tem1GTP, SPB_B, c3, koffB, konB) = c3 * (konB * SPB_B * Bfa1P5_Tem1GTP - koffB * B_Bfa1P5_Tem1GTP)
- Function_for_R13__Rev__association_of_Tem1GDP_with_SPB_bound_Bfa1(B_Bfa1, B_Bfa1_Tem1GDP, Tem1GDP, c3, koffBT, konBT) = c3 * (konBT * B_Bfa1 * Tem1GDP - koffBT * B_Bfa1_Tem1GDP)
- Function_for_R14__Rev__association_of_Tem1GDP_with_SPB_bound_Kin4_phosphorylated_Bfa1(B_Bfa1P4, B_Bfa1P4_Tem1GDP, Tem1GDP, c3, koffBT, konB4T) = c3 * (konB4T * B_Bfa1P4 * Tem1GDP - koffBT * B_Bfa1P4_Tem1GDP)
- Function_for_R22__Rev__SPB_association_of_Tem1GTP(SPB_T, T_Tem1GTP, Tem1GTP, c3, koffT, konT) = c3 * (konT * SPB_T * Tem1GTP - koffT * T_Tem1GTP)
- Function_for_R23__Rev__SPB_association_of_Tem1GDP(SPB_T, T_Tem1GDP, Tem1GDP, c3, koffT, konT) = c3 * (konT * SPB_T * Tem1GDP - koffT * T_Tem1GDP)
- Function_for_R24__Phosphorylation_of_SPB_bound_Bfa1_by_Kin4(B_Bfa1, kfKin4, u) = u * kfKin4 * B_Bfa1
- Function_for_R25__Phosphorylation_of_SPB_bound_Bfa1_Tem1GTP_by_Kin4(B_Bfa1_Tem1GTP, kfKin4, u) = u * kfKin4 * B_Bfa1_Tem1GTP
- Function_for_R26__Phosphorylation_of_SPB_bound_Bfa1_Tem1GDP_by_Kin4(B_Bfa1_Tem1GDP, kfKin4, u) = u * kfKin4 * B_Bfa1_Tem1GDP
- Function_for_R30__Phosphorylation_of_Bfa1_by_cytosolic_Kin4(Bfa1, kfKin4Cyto, u) = u * kfKin4Cyto * Bfa1
- Function_for_R36__Dephosphorylation_of_Cdc5_phosphorylated_Bfa1_presumably_by_PP2A(Bfa1P5, krCdc5, u) = u * krCdc5 * Bfa1P5
- Function_for_R37__Dephosphorylation_of_Cdc5_phosphorylated_Bfa1_presumably_by_PP2A(Bfa1P5_Tem1GTP, krCdc5, u) = u * krCdc5 * Bfa1P5_Tem1GTP
- Function_for_R9__Rev__SPB_association_of_Cdc5_phosphorylated_Bfa1_Tem1GDP_complex(B_Bfa1P5_Tem1GDP, Bfa1P5_Tem1GDP, SPB_B, c3, koffB, konB) = c3 * (konB * SPB_B * Bfa1P5_Tem1GDP - koffB * B_Bfa1P5_Tem1GDP)
- Function_for_R10__Rev__association_of_Tem1GTP_with_SPB_bound_Bfa1(B_Bfa1, B_Bfa1_Tem1GTP, Tem1GTP, c3, koffBT, konBT) = c3 * (konBT * B_Bfa1 * Tem1GTP - koffBT * B_Bfa1_Tem1GTP)
- Function_for_R32__Phosphorylation_of_Bfa1_Tem1GDP_by_cytosolic_Kin4(Bfa1_Tem1GDP, kfKin4Cyto, u) = u * kfKin4Cyto * Bfa1_Tem1GDP
- Function_for_R16__Rev__association_of_Tem1GTP_with_Bfa1(Bfa1, Bfa1_Tem1GTP, Tem1GTP, alpha, koffBT, konBT) = alpha * konBT * Bfa1 * Tem1GTP - koffBT * Bfa1_Tem1GTP
- Function_for_R15__Rev__association_of_Tem1GDP_with_SPB_bound_Cdc5_phosphorylated_Bfa1(B_Bfa1P5, B_Bfa1P5_Tem1GDP, Tem1GDP, c3, koffBT, konB5T) = c3 * (konB5T * B_Bfa1P5 * Tem1GDP - koffBT * B_Bfa1P5_Tem1GDP)
- Function_for_R3__Rev__SPB_association_of_Cdc5_phosphorylated_Bfa1(B_Bfa1P5, Bfa1P5, SPB_B, c3, koffB, konB) = c3 * (konB * SPB_B * Bfa1P5 - koffB * B_Bfa1P5)
- Function_for_R31__Phosphorylation_of_Bfa1_Tem1GTP_by_cytosolic_Kin4(Bfa1_Tem1GTP, kfKin4Cyto, u) = u * kfKin4Cyto * Bfa1_Tem1GTP
- Function_for_R38__Dephosphorylation_of_Cdc5_phosphorylated_Bfa1_presumably_by_PP2A(Bfa1P5_Tem1GDP, krCdc5, u) = u * krCdc5 * Bfa1P5_Tem1GDP
- Function_for_R21__Rev__association_of_Tem1GDP_with_Cdc5_phosphorylated_Bfa1(Bfa1P5, Bfa1P5_Tem1GDP, Tem1GDP, alpha, koffBT, konB5T) = alpha * konB5T * Bfa1P5 * Tem1GDP - koffBT * Bfa1P5_Tem1GDP
- Function_for_R20__Rev__association_of_Tem1GDP_with_Kin4_phosphorylated_Bfa1(Bfa1P4, Bfa1P4_Tem1GDP, Tem1GDP, alpha, koffBT, konB4T) = alpha * konB4T * Bfa1P4 * Tem1GDP - koffBT * Bfa1P4_Tem1GDP
- Function_for_R18__Rev__association_of_Tem1GTP_with_Cdc5_phosphorylated_Bfa1(Bfa1P5, Bfa1P5_Tem1GTP, Tem1GTP, alpha, koffBT, konB5T) = alpha * konB5T * Bfa1P5 * Tem1GTP - koffBT * Bfa1P5_Tem1GTP
- Function_for_R8__Rev___SPB_association_of_Kin4_phosphorylated_Bfa1_Tem1GDP_complex(B_Bfa1P4_Tem1GDP, Bfa1P4_Tem1GDP, SPB_B, c3, koffB4, konB4) = c3 * (konB4 * SPB_B * Bfa1P4_Tem1GDP - koffB4 * B_Bfa1P4_Tem1GDP)
- Function_for_R1__Rev__SPB_association_of_Bfa1(B_Bfa1, Bfa1, SPB_B, c3, koffB, konB) = c3 * (konB * SPB_B * Bfa1 - koffB * B_Bfa1)
- Function_for_R4__Rev__SPB_association_of_Bfa1_Tem1GTP_complex(B_Bfa1_Tem1GTP, Bfa1_Tem1GTP, SPB_B, c3, koffB, konB) = c3 * (konB * SPB_B * Bfa1_Tem1GTP - koffB * B_Bfa1_Tem1GTP)
- Function_for_R5__Rev__SPB_association_of_Kin4_phosphorylated_Bfa1_Tem1GTP_complex(B_Bfa1P4_Tem1GTP, Bfa1P4_Tem1GTP, SPB_B, c3, koffB4, konB4) = c3 * (konB4 * Bfa1P4_Tem1GTP * SPB_B - koffB4 * B_Bfa1P4_Tem1GTP)
- Function_for_R7__Rev__SPB_association_of_Bfa1_Tem1GDP_complex(B_Bfa1_Tem1GDP, Bfa1_Tem1GDP, SPB_B, c3, koffB, konB) = c3 * (konB * SPB_B * Bfa1_Tem1GDP - koffB * B_Bfa1_Tem1GDP)

Parameters
konB = 1.25e+06 l/(mol*s); koffB = 0.0012 1/s; konB4 = 20000 l/(mol*s); koffB4 = 0.0365 1/s; konBT = 3.65e+07 l/(mol*s); konB4T = 3.65e+07 l/(mol*s); konB5T = 7e+06 l/(mol*s); koffBT = 0.183 1/s; konT = 1.9e+06 l/(mol*s); koffT = 0.183 1/s; kfKin4 = 1000 1/s; kfKin4Cyto = 0.09 1/s
krKin4 = 0.0251 1/s; kfCdc5 = 1 1/s; krCdc5 = 0.01 1/s; khyd = 0.00224 1/s; knex = 0.0136 1/s; khydBT = 0.00224 1/s; khydB4T = 2 1/s; u = 1 1; alpha = 1 1; q = 0 1; avogadro = 6.02214e+23

Events
- SPOC deactivation upon correct spindle alignment: when time >= 1800, set u = 0